ZENTELLA_GA_1H_DN
Arabidopsis thaliana, PlantGSEA

Down-GA-Responsive Genes 1h in the atGenExpress Dataset (Table S2 PubmedID:17933900)

Bioactive gibberellins (GAs) are phytohormones that regulate growth and development throughout the life cycle of plants. DELLA proteins are conserved growth repressors that modulate all aspects of GA responses. These GA-signaling repressors are nuclear localized and likely function as transcriptional regulators. Recent studies demonstrated that GA, upon binding to its receptor, derepresses its signaling pathway by binding directly to DELLA proteins and targeting them for rapid degraDation via the ubiquitin-proteasome pathway. Therefore, eluciDating the signaling events immediately downstream of DELLA is key to our understanding of how GA controls plant development. Two sets of microarray studies followed by quantitative RT-PCR analysis allowed us to identify 14 early GA-responsive genes that are also early DELLA-responsive in Arabidopsis thaliana seedlings. Chromatin immunoprecipitation provided evidence for in vivo association of DELLA with promoters of eight of these putative DELLA target genes. Expression of all 14 genes was downregulated by GA and upregulated by DELLA. Our study reveals that DELLA proteins play two important roles in GA signaling: (1) they help establish GA homeostasis by direct feedback regulation on the expression of GA biosynthetic and GA receptor genes, and (2) they promote the expression of downstream negative components that are putative transcription factors/regulators or ubiquitin E2/E3 enzymes. In addition, one of the putative DELLA targets, XERICO, promotes accumulation of abscisic acid (ABA) that antagonizes GA effects. Therefore, DELLA may restrict GA-promoted processes by modulating both GA and ABA pathways

Authors: Liming Lai and Xijin Ge
Collection: Literature

Genes (99):
LSH3, ADR1, TRM14, AT4G01960, DREB26, MYB13, ATPK7, RING, RTFL8, AT2G28400, KNAT4, SLY1, HSFB4, WRKY18, UGT72E2, AT1G80850, BLH7, AT5G48800, UGT76C2, AIF1, AT5G37740, AT5G28300, AT1G61660, ASG5, AT5G27930,
AT1G28190, REV, AT5G54980, AT1G05710, AT4G16447, AT3G13000, CYP711A1, WRKY60, GASA5, AT3G45260, HAT22, ROPGEF7, TRM13, AT5G19730, AT5G17760, UGT76E11, AT1G54120, OZF2, PLP6, AT3G07210, IQD22, AT5G53420, BEN1, XERICO, GID1B,
AT1G15670, BT4, ACR3, AT1G24530, CRK3, AT5G40540, AT5G43180, FAO3, AT1G23205, AT3G02910, AT2G16750, BAS1, AT5G62210, LBD4, CINV2, AT5G01740, ACS10, SOL1, GBF6, AT5G36160, AT5G19340, GA20OX2, AT1G25510, UGT74F2, AT4G10880,
LBO1, AT3G03770, GID1A, KUP9, SCL3, AT3G21670, TLP1, WRKY47, AT5G43910, AT5G41400, SAUR36, GA3OX1, AT4G40080, bHLH093, AT3G45900, AT2G41890, BBX18, CYP96A12, AT5G41050, LHW, HCD1, CYCP3;2, SAUR9, ATSERAT3;1
